Causal activity model. Organism: Danio rerio.

1. activity of peak1 [mutant phenotype: PMID 29872538]
   is causally upstream of or within regulation of blood vessel endothelial cell migration [mutant phenotype: PMID 29872538]
2. activity of peak1 [mutant phenotype: PMID 29872538]
   is causally upstream of or within angiogenesis [mutant phenotype: PMID 29872538]

Gene products: peak1

Model: ZDB-PUB-180607-5 peak1 Drer